Organism: Oryza sativa
Source: GreenCells
Tissue: tissue not stated

Published markers (1):
- LOC_Os01g02890: -; PCMDB

Cell type: Shoot, tissue not stated
